RHEA:42532: tRNA pseudouridine(55) synthase (part 1 of 2)

Enzyme classification: EC 5.4.99.25, tRNA pseudouridine(55) synthase
Equation: uridine(55) in tRNA = pseudouridine(55) in tRNA
Participants:
- uridine(55) in tRNA: GENERIC:10101; reactive part UMP residue (CHEBI:65315, position 55)
- pseudouridine(55) in tRNA: GENERIC:10102; reactive part psi-uridine residue (CHEBI:65314, position 55)
Reaction SMILES (left to right): *O[C@H]1[C@@H](O)[C@H](N2C=CC(=O)NC2=O)O[C@@H]1COP(*)(=O)[O-]>>*O[C@H]1[C@@H](O)[C@H](C2=CNC(=O)NC2=O)O[C@@H]1COP(*)(=O)[O-]
Status: approved, chemically balanced.
Gene Ontology function: GO:0160148 tRNA pseudouridine(55) synthase activity
Cross-references: EcoCyc RXN-11839; MetaCyc RXN-11839
Specific form of: a uridine in tRNA = a pseudouridine in tRNA (RHEA:54572)

Enzymes curated in Swiss-Prot (532 proteins, 518 organisms):
- Escherichia coli (strain K12): truB, tRNA pseudouridine synthase B (P60340; experimental; PMID:7489483)
- Homo sapiens (Human): TRUB2, Pseudouridylate synthase TRUB2, mitochondrial (O95900; physiological direction left-to-right; experimental; PMID:33023933); PUS10, tRNA pseudouridine synthase Pus10 (Q3MIT2; physiological direction left-to-right; experimental; PMID:31819270, PMID:33023933); TRUB1, Pseudouridylate synthase TRUB1 (Q8WWH5; physiological direction left-to-right; experimental; PMID:33023933)
- Methanocaldococcus jannaschii (strain ATCC 43067 / DSM 2661 / JAL-1 / JCM 10045 / NBRC 100440) (Methanococcus jannaschii): truB, Probable tRNA pseudouridine synthase B (Q57612; by sequence model); pus10, tRNA pseudouridine synthase Pus10 (Q60346; experimental; PMID:18952823)
- Pyrococcus furiosus (strain ATCC 43587 / DSM 3638 / JCM 8422 / Vc1): truB, Probable tRNA pseudouridine synthase B (Q7LWY0; by sequence model); pus10, tRNA pseudouridine synthase Pus10 (Q8U1R6; experimental; PMID:16920741, PMID:18952823)
- Saccharomyces cerevisiae (strain ATCC 204508 / S288c) (Baker's yeast): PUS4, tRNA pseudouridine synthase 4 (P48567; experimental; PMID:9358157)
- Acaryochloris marina (strain MBIC 11017): truB, tRNA pseudouridine synthase B (B0CCH1; by sequence model)
- Acholeplasma laidlawii (strain PG-8A): truB, tRNA pseudouridine synthase B (A9NGE6; by sequence model)
- Acidilobus saccharovorans (strain DSM 16705 / JCM 18335 / VKM B-2471 / 345-15): pus10, tRNA pseudouridine synthase Pus10 (D9PZU4; by sequence model)
- Acinetobacter baylyi (strain ATCC 33305 / BD413 / ADP1): truB, tRNA pseudouridine synthase B (Q6F7I5; by sequence model)
- Actinobacillus pleuropneumoniae serotype 5b (strain L20): truB, tRNA pseudouridine synthase B (A3N007; by sequence model)
- Actinobacillus succinogenes (strain ATCC 55618 / DSM 22257 / CCUG 43843 / 130Z): truB, tRNA pseudouridine synthase B (A6VNE2; by sequence model)
- Aeromonas salmonicida (strain A449): truB, tRNA pseudouridine synthase B (A4SJR7; by sequence model)
- Aeropyrum pernix (strain ATCC 700893 / DSM 11879 / JCM 9820 / NBRC 100138 / K1): truB, Probable tRNA pseudouridine synthase B (Q9YDC3); pus10, tRNA pseudouridine synthase Pus10 (Q9YEN2; by sequence model)
- Agrobacterium fabrum (strain C58 / ATCC 33970) (Agrobacterium tumefaciens (strain C58)): truB, tRNA pseudouridine synthase B (Q8UJ53; by sequence model)
- Aliivibrio fischeri (strain ATCC 700601 / ES114) (Vibrio fischeri): truB, tRNA pseudouridine synthase B (Q5E7L3; by sequence model)
- Aliivibrio fischeri (strain MJ11) (Vibrio fischeri): truB, tRNA pseudouridine synthase B (B5FA81; by sequence model)
- Aliivibrio salmonicida (strain LFI1238) (Vibrio salmonicida (strain LFI1238)): truB, tRNA pseudouridine synthase B (B6ENE4; by sequence model)
- Alkaliphilus oremlandii (strain OhILAs) (Clostridium oremlandii (strain OhILAs)): truB, tRNA pseudouridine synthase B (A8MFB1; by sequence model)
- Anaplasma marginale (strain St. Maries): truB, tRNA pseudouridine synthase B (Q5PAY2; by sequence model)
- Anaplasma phagocytophilum (strain HZ): truB, tRNA pseudouridine synthase B (Q2GJV3; by sequence model)
- Aquifex aeolicus (strain VF5): truB, tRNA pseudouridine synthase B (O66922; by sequence model)
- Archaeoglobus fulgidus (strain ATCC 49558 / DSM 4304 / JCM 9628 / NBRC 100126 / VC-16): pus10, tRNA pseudouridine synthase Pus10 (O29113; by sequence model); truB, Probable tRNA pseudouridine synthase B (O30001; by sequence model)
- Aromatoleum aromaticum (strain DSM 19018 / LMG 30748 / EbN1) (Azoarcus sp. (strain EbN1)): truB, tRNA pseudouridine synthase B (Q5NZR9; by sequence model)
- Arthrobacter sp. (strain FB24): truB, tRNA pseudouridine synthase B (A0JUU8; by sequence model)
- Aster yellows witches'-broom phytoplasma (strain AYWB): truB, tRNA pseudouridine synthase B (Q2NIZ2; by sequence model)
- Azoarcus olearius: truB, tRNA pseudouridine synthase B (A1K7B7; by sequence model)
- Bacillus anthracis: truB, tRNA pseudouridine synthase B (P59873; by sequence model)
- Bacillus cereus (strain ATCC 10987 / NRS 248): truB, tRNA pseudouridine synthase B (Q732R2; by sequence model)
- Bacillus cereus (strain ATCC 14579 / DSM 31 / CCUG 7414 / JCM 2152 / NBRC 15305 / NCIMB 9373 / NCTC 2599 / NRRL B-3711): truB, tRNA pseudouridine synthase B (Q812X9; by sequence model)
- Bacillus cereus (strain ZK / E33L): truB, tRNA pseudouridine synthase B (Q636L6; by sequence model)
- Bacillus cytotoxicus (strain DSM 22905 / CIP 110041 / 391-98 / NVH 391-98): truB, tRNA pseudouridine synthase B (A7GRE0; by sequence model)
- Bacillus licheniformis (strain ATCC 14580 / DSM 13 / JCM 2505 / CCUG 7422 / NBRC 12200 / NCIMB 9375 / NCTC 10341 / NRRL NRS-1264 / Gibson 46): truB, tRNA pseudouridine synthase B (Q65JH8; by sequence model)
- Bacillus pumilus (strain SAFR-032): truB, tRNA pseudouridine synthase B (A8FDD4; by sequence model)
- Bacillus subtilis (strain 168): truB, tRNA pseudouridine synthase B (P32732; by sequence model)
- Bacillus thuringiensis (strain Al Hakam): truB, tRNA pseudouridine synthase B (A0RHI1; by sequence model)
- Bacillus thuringiensis subsp. konkukian (strain 97-27): truB, tRNA pseudouridine synthase B (Q6HF05; by sequence model)
- Bacillus velezensis (strain DSM 23117 / BGSC 10A6 / LMG 26770 / FZB42) (Bacillus amyloliquefaciens subsp. plantarum): truB, tRNA pseudouridine synthase B (A7Z4T7; by sequence model)
- Bacteroides fragilis (strain ATCC 25285 / DSM 2151 / CCUG 4856 / JCM 11019 / LMG 10263 / NCTC 9343 / Onslow / VPI 2553 / EN-2): truB, tRNA pseudouridine synthase B (Q5LJ29; by sequence model)
- Bacteroides fragilis (strain YCH46): truB, tRNA pseudouridine synthase B (Q650L8; by sequence model)
- Bacteroides thetaiotaomicron (strain ATCC 29148 / DSM 2079 / JCM 5827 / CCUG 10774 / NCTC 10582 / VPI-5482 / E50): truB, tRNA pseudouridine synthase B (Q8A2U2; by sequence model)
- Bartonella bacilliformis (strain ATCC 35685 / KC583 / Herrer 020/F12,63): truB, tRNA pseudouridine synthase B (A1UU52; by sequence model)
- Bartonella henselae (strain ATCC 49882 / DSM 28221 / CCUG 30454 / Houston 1) (Rochalimaea henselae): truB, tRNA pseudouridine synthase B (Q6G5F5; by sequence model)
- Bartonella quintana (strain Toulouse) (Rochalimaea quintana): truB, tRNA pseudouridine synthase B (Q6G0P4; by sequence model)
- Bartonella tribocorum (strain DSM 28219 / CCUG 45778 / CIP 105476 / IBS 506): truB, tRNA pseudouridine synthase B (A9IMS8; by sequence model)
- Baumannia cicadellinicola subsp. Homalodisca coagulata: truB, tRNA pseudouridine synthase B (Q1LSL0; by sequence model)
- Bdellovibrio bacteriovorus (strain ATCC 15356 / DSM 50701 / NCIMB 9529 / HD100): truB, tRNA pseudouridine synthase B (Q6MMS4; by sequence model)
- Bifidobacterium longum (strain DJO10A): truB, tRNA pseudouridine synthase B (B3DQF2; by sequence model)
- Bifidobacterium longum (strain NCC 2705): truB, tRNA pseudouridine synthase B (Q8CY45; by sequence model)
- Bifidobacterium longum subsp. infantis (strain ATCC 15697 / DSM 20088 / JCM 1222 / NCTC 11817 / S12): truB, tRNA pseudouridine synthase B (B7GNA1; by sequence model)
- Blochmanniella floridana: truB, tRNA pseudouridine synthase B (P59877; by sequence model)
- Blochmanniella pennsylvanica (strain BPEN): truB, tRNA pseudouridine synthase B (Q493T5; by sequence model)
- Bordetella avium (strain 197N): truB, tRNA pseudouridine synthase B (Q2KXZ0; by sequence model)
- Bordetella bronchiseptica (strain ATCC BAA-588 / NCTC 13252 / RB50) (Alcaligenes bronchisepticus): truB, tRNA pseudouridine synthase B (P65853; by sequence model)
- Bordetella parapertussis (strain 12822 / ATCC BAA-587 / NCTC 13253): truB, tRNA pseudouridine synthase B (P59874; by sequence model)
- Bordetella pertussis (strain Tohama I / ATCC BAA-589 / NCTC 13251): truB, tRNA pseudouridine synthase B (P65852; by sequence model)
- Borrelia garinii subsp. bavariensis (strain ATCC BAA-2496 / DSM 23469 / PBi) (Borreliella bavariensis): truB, tRNA pseudouridine synthase B (Q65ZX0; by sequence model)
- Borreliella afzelii (strain PKo) (Borrelia afzelii): truB, tRNA pseudouridine synthase B (Q0SM48; by sequence model)
- Borreliella burgdorferi (strain ATCC 35210 / DSM 4680 / CIP 102532 / B31) (Borrelia burgdorferi): truB, tRNA pseudouridine synthase B (O51743; by sequence model)
- Borreliella burgdorferi (strain ZS7) (Borrelia burgdorferi): truB, tRNA pseudouridine synthase B (B7J0P9; by sequence model)
- Bradyrhizobium diazoefficiens (strain JCM 10833 / BCRC 13528 / IAM 13628 / NBRC 14792 / USDA 110): truB, tRNA pseudouridine synthase B (Q89WB1; by sequence model)
- Brucella abortus (strain 2308): truB, tRNA pseudouridine synthase B (Q2YQR5; by sequence model)
- Brucella abortus biovar 1 (strain 9-941): truB, tRNA pseudouridine synthase B (Q57A98; by sequence model)
- Brucella anthropi (strain ATCC 49188 / DSM 6882 / CCUG 24695 / JCM 21032 / LMG 3331 / NBRC 15819 / NCTC 12168 / Alc 37) (Ochrobactrum anthropi): truB, tRNA pseudouridine synthase B (A6WWW3; by sequence model)
- Brucella canis (strain ATCC 23365 / NCTC 10854 / RM-666): truB, tRNA pseudouridine synthase B (A9M9Z6; by sequence model)
- Brucella melitensis biotype 1 (strain ATCC 23456 / CCUG 17765 / NCTC 10094 / 16M): truB, tRNA pseudouridine synthase B (Q8YEB5; by sequence model)
- Brucella ovis (strain ATCC 25840 / 63/290 / NCTC 10512): truB, tRNA pseudouridine synthase B (A5VTB4; by sequence model)
- Brucella suis (strain ATCC 23445 / NCTC 10510): truB, tRNA pseudouridine synthase B (B0CK13; by sequence model)
- Brucella suis biovar 1 (strain 1330): truB, tRNA pseudouridine synthase B (P59876; by sequence model)
- Buchnera aphidicola subsp. Acyrthosiphon pisum (strain APS) (Acyrthosiphon pisum symbiotic bacterium): truB, tRNA pseudouridine synthase B (P57456; by sequence model)
- Buchnera aphidicola subsp. Baizongia pistaciae (strain Bp): truB, tRNA pseudouridine synthase B (Q89AF6; by sequence model)
- Buchnera aphidicola subsp. Schizaphis graminum (strain Sg): truB, tRNA pseudouridine synthase B (Q8K9H3; by sequence model)
- Burkholderia lata (strain ATCC 17760 / DSM 23089 / LMG 22485 / NCIMB 9086 / R18194 / 383): truB, tRNA pseudouridine synthase B (Q39H28; by sequence model)
- Burkholderia mallei (strain ATCC 23344): truB, tRNA pseudouridine synthase B (Q62KL1; by sequence model)
- Burkholderia mallei (strain NCTC 10247): truB, tRNA pseudouridine synthase B (A3MJW6; by sequence model)
- Burkholderia pseudomallei (strain 1106a): truB, tRNA pseudouridine synthase B (A3NUL2; by sequence model)
- Burkholderia pseudomallei (strain 1710b): truB, tRNA pseudouridine synthase B (Q3JSY7; by sequence model)
- Burkholderia pseudomallei (strain 668): truB, tRNA pseudouridine synthase B (A3N8W0; by sequence model)
- Burkholderia pseudomallei (strain K96243): truB, tRNA pseudouridine synthase B (Q63TQ0; by sequence model)
- Caldanaerobacter subterraneus subsp. tengcongensis (strain DSM 15242 / JCM 11007 / NBRC 100824 / MB4) (Thermoanaerobacter tengcongensis): truB, tRNA pseudouridine synthase B (Q8RA40; by sequence model)
- Caldicellulosiruptor saccharolyticus (strain ATCC 43494 / DSM 8903 / Tp8T 6331): truB, tRNA pseudouridine synthase B (A4XL67; by sequence model)
- Caldivirga maquilingensis (strain ATCC 700844 / DSM 13496 / JCM 10307 / IC-167): pus10, tRNA pseudouridine synthase Pus10 (A8MDD0; by sequence model)
- Campylobacter concisus (strain 13826): truB, tRNA pseudouridine synthase B (A7ZE50; by sequence model)
- Campylobacter curvus (strain 525.92): truB, tRNA pseudouridine synthase B (A7GZ93; by sequence model)
- Campylobacter jejuni (strain RM1221): truB, tRNA pseudouridine synthase B (Q5HU02; by sequence model)
- Campylobacter jejuni subsp. doylei (strain ATCC BAA-1458 / RM4099 / 269.97): truB, tRNA pseudouridine synthase B (A7H2Q5; by sequence model)
- Campylobacter jejuni subsp. jejuni serotype O:2 (strain ATCC 700819 / NCTC 11168): truB, tRNA pseudouridine synthase B (Q9PNJ2; by sequence model)
- Campylobacter jejuni subsp. jejuni serotype O:23/36 (strain 81-176): truB, tRNA pseudouridine synthase B (A1W089; by sequence model)
- Campylobacter jejuni subsp. jejuni serotype O:6 (strain 81116 / NCTC 11828): truB, tRNA pseudouridine synthase B (A8FMF5; by sequence model)
- Carboxydothermus hydrogenoformans (strain ATCC BAA-161 / DSM 6008 / Z-2901): truB, tRNA pseudouridine synthase B (Q3ABA1; by sequence model)
- Caulobacter sp. (strain K31): truB, tRNA pseudouridine synthase B (B0T173; by sequence model)
- Caulobacter vibrioides (strain ATCC 19089 / CIP 103742 / CB 15) (Caulobacter crescentus): truB, tRNA pseudouridine synthase B (P58063; by sequence model)
- Cenarchaeum symbiosum (strain A): pus10, tRNA pseudouridine synthase Pus10 (A0RUP0; by sequence model)
- Cereibacter sphaeroides (strain ATCC 17023 / DSM 158 / JCM 6121 / CCUG 31486 / LMG 2827 / NBRC 12203 / NCIMB 8253 / ATH 2.4.1.) (Rhodobacter sphaeroides): truB, tRNA pseudouridine synthase B (Q3IYU1; by sequence model)
- Cereibacter sphaeroides (strain ATCC 17025 / ATH 2.4.3) (Rhodobacter sphaeroides): truB, tRNA pseudouridine synthase B (A4WWP4; by sequence model)
- Cereibacter sphaeroides (strain ATCC 17029 / ATH 2.4.9) (Rhodobacter sphaeroides): truB, tRNA pseudouridine synthase B (A3PNF6; by sequence model)
- Chelativorans sp. (strain BNC1): truB, tRNA pseudouridine synthase B (Q11BC6; by sequence model)
- Chlamydia abortus (strain DSM 27085 / S26/3) (Chlamydophila abortus): truB, tRNA pseudouridine synthase B (Q5L629; by sequence model)
- Chlamydia felis (strain Fe/C-56) (Chlamydophila felis): truB, tRNA pseudouridine synthase B (Q254H2; by sequence model)
- Chlamydia muridarum (strain MoPn / Nigg): truB, tRNA pseudouridine synthase B (Q9PKU2; by sequence model)
- Chlamydia pneumoniae (Chlamydophila pneumoniae): truB, tRNA pseudouridine synthase B (Q9Z8L9; by sequence model)
- Chlamydia trachomatis serovar D (strain ATCC VR-885 / DSM 19411 / UW-3/Cx): truB, tRNA pseudouridine synthase B (O84096; by sequence model)
- Chlamydia trachomatis serovar L2 (strain ATCC VR-902B / DSM 19102 / 434/Bu): truB, tRNA pseudouridine synthase B (B0B9K2; by sequence model)
- Chlamydia trachomatis serovar L2b (strain UCH-1/proctitis): truB, tRNA pseudouridine synthase B (B0BB81; by sequence model)
- Chlorobaculum tepidum (strain ATCC 49652 / DSM 12025 / NBRC 103806 / TLS) (Chlorobium tepidum): truB, tRNA pseudouridine synthase B (Q8KFS9; by sequence model)
- Chlorobium chlorochromatii (strain CaD3): truB, tRNA pseudouridine synthase B (Q3AQK9; by sequence model)
- Chlorobium luteolum (strain DSM 273 / BCRC 81028 / 2530) (Pelodictyon luteolum): truB, tRNA pseudouridine synthase B (Q3B200; by sequence model)
- Chlorobium phaeovibrioides (strain DSM 265 / 1930) (Prosthecochloris vibrioformis (strain DSM 265)): truB, tRNA pseudouridine synthase B (A4SGG0; by sequence model)
- Chloroherpeton thalassium (strain ATCC 35110 / GB-78): truB, tRNA pseudouridine synthase B (B3QZ05; by sequence model)
- Chromobacterium violaceum (strain ATCC 12472 / DSM 30191 / JCM 1249 / CCUG 213 / NBRC 12614 / NCIMB 9131 / NCTC 9757 / MK): truB, tRNA pseudouridine synthase B (Q7MBF7; by sequence model)
- Chromohalobacter israelensis (strain ATCC BAA-138 / DSM 3043 / CIP 106854 / NCIMB 13768 / 1H11) (Chromohalobacter salexigens): truB, tRNA pseudouridine synthase B (Q1QSZ2; by sequence model)
- Citrobacter koseri (strain ATCC BAA-895 / CDC 4225-83 / SGSC4696): truB, tRNA pseudouridine synthase B (A8AQ55; by sequence model)
- Clostridioides difficile (strain 630) (Peptoclostridium difficile): truB, tRNA pseudouridine synthase B (Q18BH7; by sequence model)
- Clostridium acetobutylicum (strain ATCC 824 / DSM 792 / JCM 1419 / IAM 19013 / LMG 5710 / NBRC 13948 / NRRL B-527 / VKM B-1787 / 2291 / W): truB, tRNA pseudouridine synthase B (Q97I48; by sequence model)
- Clostridium botulinum (strain Langeland / NCTC 10281 / Type F): truB, tRNA pseudouridine synthase B (A7GG03; by sequence model)
- Clostridium kluyveri (strain ATCC 8527 / DSM 555 / NBRC 12016 / NCIMB 10680 / K1): truB, tRNA pseudouridine synthase B (A5N845; by sequence model)
- Clostridium novyi (strain NT): truB, tRNA pseudouridine synthase B (A0Q0Q4; by sequence model)
- Clostridium perfringens (strain 13 / Type A): truB, tRNA pseudouridine synthase B (Q8XJS1; by sequence model)
- Clostridium perfringens (strain ATCC 13124 / DSM 756 / JCM 1290 / NCIMB 6125 / NCTC 8237 / Type A): truB, tRNA pseudouridine synthase B (Q0TPS0; by sequence model)
- Clostridium perfringens (strain SM101 / Type A): truB, tRNA pseudouridine synthase B (Q0SSD7; by sequence model)
- Clostridium tetani (strain Massachusetts / E88): truB, tRNA pseudouridine synthase B (Q895J5; by sequence model)
- Colwellia psychrerythraea (strain 34H / ATCC BAA-681) (Vibrio psychroerythus): truB, tRNA pseudouridine synthase B (Q482T7; by sequence model)
- Corynebacterium aurimucosum (strain ATCC 700975 / DSM 44827 / CIP 107346 / CN-1) (Corynebacterium nigricans): truB, tRNA pseudouridine synthase B (C3PH13; by sequence model)
- Corynebacterium diphtheriae (strain ATCC 700971 / NCTC 13129 / Biotype gravis): truB, tRNA pseudouridine synthase B (P60343; by sequence model)
- Corynebacterium efficiens (strain DSM 44549 / YS-314 / AJ 12310 / JCM 11189 / NBRC 100395): truB, tRNA pseudouridine synthase B (Q8FPB3; by sequence model)
- Corynebacterium glutamicum (strain ATCC 13032 / DSM 20300 / JCM 1318 / BCRC 11384 / CCUG 27702 / LMG 3730 / NBRC 12168 / NCIMB 10025 / NRRL B-2784 / 534): truB, tRNA pseudouridine synthase B (Q8NP46; by sequence model)
- Corynebacterium glutamicum (strain R): truB, tRNA pseudouridine synthase B (A4QEY6; by sequence model)
- Corynebacterium jeikeium (strain K411): truB, tRNA pseudouridine synthase B (Q4JV56; by sequence model)
- Coxiella burnetii (strain Dugway 5J108-111): truB, tRNA pseudouridine synthase B (A9KBM3; by sequence model)
- Coxiella burnetii (strain RSA 331 / Henzerling II): truB, tRNA pseudouridine synthase B (A9N8V4; by sequence model)
- Coxiella burnetii (strain RSA 493 / Nine Mile phase I): truB, tRNA pseudouridine synthase B (Q4AAX7; by sequence model)
- Cronobacter sakazakii (strain ATCC BAA-894) (Enterobacter sakazakii): truB, tRNA pseudouridine synthase B (A7MQD9; by sequence model)
- Cupriavidus metallidurans (strain ATCC 43123 / DSM 2839 / NBRC 102507 / CH34) (Ralstonia metallidurans): truB, tRNA pseudouridine synthase B (Q1LLR8; by sequence model)
- Cupriavidus pinatubonensis (strain JMP 134 / LMG 1197) (Cupriavidus necator (strain JMP 134)): truB, tRNA pseudouridine synthase B (Q46ZP3; by sequence model)
- Cupriavidus taiwanensis (strain DSM 17343 / BCRC 17206 / CCUG 44338 / CIP 107171 / LMG 19424 / R1) (Ralstonia taiwanensis (strain LMG 19424)): truB, tRNA pseudouridine synthase B (B3R1E2; by sequence model)
- Cutibacterium acnes (strain DSM 16379 / KPA171202) (Propionibacterium acnes): truB, tRNA pseudouridine synthase B (Q6A7P0; by sequence model)
- Dechloromonas aromatica (strain RCB): truB, tRNA pseudouridine synthase B (Q47D96; by sequence model)
- Dehalococcoides mccartyi (strain ATCC BAA-2100 / JCM 16839 / KCTC 5957 / BAV1): truB, tRNA pseudouridine synthase B (A5FQR4; by sequence model)
- Dehalococcoides mccartyi (strain ATCC BAA-2266 / KCTC 15142 / 195) (Dehalococcoides ethenogenes (strain 195)): truB, tRNA pseudouridine synthase B (Q3Z7U5; by sequence model)
- Dehalococcoides mccartyi (strain CBDB1): truB, tRNA pseudouridine synthase B (Q3ZXU5; by sequence model)
- Deinococcus deserti (strain DSM 17065 / CIP 109153 / LMG 22923 / VCD115): truB, tRNA pseudouridine synthase B (C1D1L3; by sequence model)
- Deinococcus geothermalis (strain DSM 11300 / CIP 105573 / AG-3a): truB, tRNA pseudouridine synthase B (Q1J0C1; by sequence model)
- Deinococcus radiodurans (strain ATCC 13939 / DSM 20539 / JCM 16871 / CCUG 27074 / LMG 4051 / NBRC 15346 / NCIMB 9279 / VKM B-1422 / R1): truB, tRNA pseudouridine synthase B (Q9RUQ9; by sequence model)
- Desulfotalea psychrophila (strain LSv54 / DSM 12343): truB, tRNA pseudouridine synthase B (Q6AJY7; by sequence model)
- Dinoroseobacter shibae (strain DSM 16493 / NCIMB 14021 / DFL 12): truB, tRNA pseudouridine synthase B (A8LL26; by sequence model)
- Drosophila melanogaster (Fruit fly): Pus10, Putative tRNA pseudouridine synthase Pus10 (Q9VPK7)
- Ectopseudomonas mendocina (strain ymp) (Pseudomonas mendocina): truB, tRNA pseudouridine synthase B (A4XYD8; by sequence model)
- Ehrlichia canis (strain Jake): truB, tRNA pseudouridine synthase B (Q3YSC6; by sequence model)
- Ehrlichia chaffeensis (strain ATCC CRL-10679 / Arkansas): truB, tRNA pseudouridine synthase B (Q2GGA2; by sequence model)
- Ehrlichia ruminantium (strain Gardel): truB, tRNA pseudouridine synthase B (Q5FHK7; by sequence model)
- Ehrlichia ruminantium (strain Welgevonden): truB, tRNA pseudouridine synthase B (Q5HBH8; by sequence model)
- Endomicrobium trichonymphae: truB, tRNA pseudouridine synthase B (B1GZN9; by sequence model)
- Enterobacter sp. (strain 638): truB, tRNA pseudouridine synthase B (A4WEY1; by sequence model)
- Escherichia coli (strain ATCC 8739 / DSM 1576 / NBRC 3972 / NCIMB 8545 / WDCM 00012 / Crooks): truB, tRNA pseudouridine synthase B (B1IQV5; by sequence model)
- Escherichia coli (strain UTI89 / UPEC): truB, tRNA pseudouridine synthase B (Q1R6H2; by sequence model)
- Escherichia coli O139:H28 (strain E24377A / ETEC): truB, tRNA pseudouridine synthase B (A7ZS63; by sequence model)
- Escherichia coli O157:H7: truB, tRNA pseudouridine synthase B (P60342; by sequence model)
- Escherichia coli O1:K1 / APEC: truB, tRNA pseudouridine synthase B (A1AG71; by sequence model)
- Escherichia coli O6:H1 (strain CFT073 / ATCC 700928 / UPEC): truB, tRNA pseudouridine synthase B (P60341; by sequence model)
- Escherichia coli O6:K15:H31 (strain 536 / UPEC): truB, tRNA pseudouridine synthase B (Q0TCU3; by sequence model)
- Escherichia coli O9:H4 (strain HS): truB, tRNA pseudouridine synthase B (A8A4Y2; by sequence model)
- Flavobacterium johnsoniae (strain ATCC 17061 / DSM 2064 / JCM 8514 / BCRC 14874 / CCUG 350202 / NBRC 14942 / NCIMB 11054 / UW101) (Cytophaga johnsonae): truB, tRNA pseudouridine synthase B (Q9RB36; by sequence model)
- Francisella philomiragia subsp. philomiragia (strain ATCC 25017 / CCUG 19701 / FSC 153 / O#319-036): truB, tRNA pseudouridine synthase B (B0TXH9; by sequence model)
- Francisella tularensis subsp. holarctica (strain FTNF002-00 / FTA): truB, tRNA pseudouridine synthase B (A7NAR1; by sequence model)
- Francisella tularensis subsp. holarctica (strain LVS): truB, tRNA pseudouridine synthase B (Q2A4N1; by sequence model)
- Francisella tularensis subsp. holarctica (strain OSU18): truB, tRNA pseudouridine synthase B (Q0BN06; by sequence model)
- Francisella tularensis subsp. novicida (strain ATCC 15482 / CCUG 33449 / U112): truB, tRNA pseudouridine synthase B (A0Q7W5; by sequence model)
- Francisella tularensis subsp. tularensis (strain FSC 198): truB, tRNA pseudouridine synthase B (Q14G67; by sequence model)
- Francisella tularensis subsp. tularensis (strain SCHU S4 / Schu 4): truB, tRNA pseudouridine synthase B (Q5NER4; by sequence model)
- Francisella tularensis subsp. tularensis (strain WY96-3418): truB, tRNA pseudouridine synthase B (A4IWL0; by sequence model)
- Fusobacterium nucleatum subsp. nucleatum (strain ATCC 25586 / DSM 15643 / BCRC 10681 / CIP 101130 / JCM 8532 / KCTC 2640 / LMG 13131 / VPI 4355): truB, tRNA pseudouridine synthase B (Q8R5X8; by sequence model)
- Geobacillus kaustophilus (strain HTA426): truB, tRNA pseudouridine synthase B (Q5L0I5; by sequence model)
- Geobacillus thermodenitrificans (strain NG80-2): truB, tRNA pseudouridine synthase B (A4IME0; by sequence model)
- Geobacter metallireducens (strain ATCC 53774 / DSM 7210 / GS-15): truB, tRNA pseudouridine synthase B (Q39VA3; by sequence model)
- Geobacter sulfurreducens (strain ATCC 51573 / DSM 12127 / PCA): truB, tRNA pseudouridine synthase B (P60344; by sequence model)
- Geotalea uraniireducens (strain Rf4) (Geobacter uraniireducens): truB, tRNA pseudouridine synthase B (A5GF89; by sequence model)
- Gloeobacter violaceus (strain ATCC 29082 / PCC 7421): truB, tRNA pseudouridine synthase B (Q7MBB8; by sequence model)
- Gloeothece citriformis (strain PCC 7424) (Cyanothece sp. (strain PCC 7424)): truB, tRNA pseudouridine synthase B (B7KGX7; by sequence model)
- Gluconacetobacter diazotrophicus (strain ATCC 49037 / DSM 5601 / CCUG 37298 / CIP 103539 / LMG 7603 / PAl5): truB, tRNA pseudouridine synthase B (A9HF26; by sequence model)
- Gluconobacter oxydans (strain 621H) (Gluconobacter suboxydans): truB, tRNA pseudouridine synthase B (Q5FQM1; by sequence model)
- Haemophilus ducreyi (strain 35000HP / ATCC 700724): truB, tRNA pseudouridine synthase B (P59878; by sequence model)
- Haemophilus influenzae (strain 86-028NP): truB, tRNA pseudouridine synthase B (Q4QK43; by sequence model)
- Haemophilus influenzae (strain ATCC 51907 / DSM 11121 / KW20 / Rd): truB, tRNA pseudouridine synthase B (P45142; by sequence model)
- Haemophilus influenzae (strain PittEE): truB, tRNA pseudouridine synthase B (A5UBU2; by sequence model)
- Haemophilus influenzae (strain PittGG): truB, tRNA pseudouridine synthase B (A5UF28; by sequence model)
- Hahella chejuensis (strain KCTC 2396): truB, tRNA pseudouridine synthase B (Q2SML1; by sequence model)
- Halalkalibacterium halodurans (strain ATCC BAA-125 / DSM 18197 / FERM 7344 / JCM 9153 / C-125) (Bacillus halodurans): truB, tRNA pseudouridine synthase B (Q9KA80; by sequence model)
- Haloarcula marismortui (strain ATCC 43049 / DSM 3752 / JCM 8966 / VKM B-1809) (Halobacterium marismortui): truB, Probable tRNA pseudouridine synthase B (Q5UXH1; by sequence model)
- Halobacterium salinarum (strain ATCC 29341 / DSM 671 / R1): truB, Probable tRNA pseudouridine synthase B (B0R686; by sequence model)
- Halobacterium salinarum (strain ATCC 700922 / JCM 11081 / NRC-1) (Halobacterium halobium): truB, Probable tRNA pseudouridine synthase B (Q9HPA4; by sequence model)
- Halorhodospira halophila (strain DSM 244 / SL1) (Ectothiorhodospira halophila (strain DSM 244 / SL1)): truB, tRNA pseudouridine synthase B (A1WXU9; by sequence model)
- Halorubrum lacusprofundi (strain ATCC 49239 / DSM 5036 / JCM 8891 / ACAM 34): pus10, tRNA pseudouridine synthase Pus10 (B9LQ94; by sequence model)
- Hamiltonella defensa subsp. Acyrthosiphon pisum (strain 5AT): truB, tRNA pseudouridine synthase B (C4K3E8; by sequence model)
- Helicobacter hepaticus (strain ATCC 51449 / 3B1): truB, tRNA pseudouridine synthase B (Q7U330; by sequence model)
- Heliobacterium mobile (Heliobacillus mobilis): truB, tRNA pseudouridine synthase B (Q8GB99; by sequence model)
- Heliobacterium modesticaldum (strain ATCC 51547 / Ice1): truB, tRNA pseudouridine synthase B (B0THR7; by sequence model)
- Histophilus somni (strain 129Pt) (Haemophilus somnus): truB, tRNA pseudouridine synthase B (Q0I3P3; by sequence model)
- Histophilus somni (strain 2336) (Haemophilus somnus): truB, tRNA pseudouridine synthase B (B0UU15; by sequence model)
- Hydrogenovibrio crunogenus (strain DSM 25203 / XCL-2) (Thiomicrospira crunogena): truB, tRNA pseudouridine synthase B (Q31GK3; by sequence model)
- Idiomarina loihiensis (strain ATCC BAA-735 / DSM 15497 / L2-TR): truB, tRNA pseudouridine synthase B (Q5QTZ0; by sequence model)
- Ignisphaera aggregans (strain DSM 17230 / JCM 13409 / AQ1.S1): pus10, tRNA pseudouridine synthase Pus10 (E0SNQ8; by sequence model)
- Jannaschia sp. (strain CCS1): truB, tRNA pseudouridine synthase B (Q28K11; by sequence model)
- Klebsiella pneumoniae subsp. pneumoniae (strain ATCC 700721 / MGH 78578): truB, tRNA pseudouridine synthase B (A6TEI5; by sequence model)
- Korarchaeum cryptofilum (strain OPF8): truB, Probable tRNA pseudouridine synthase B (B1L793; by sequence model); pus10, tRNA pseudouridine synthase Pus10 (B1L7A7; by sequence model)
- Lachnoclostridium phytofermentans (strain ATCC 700394 / DSM 18823 / ISDg) (Clostridium phytofermentans): truB, tRNA pseudouridine synthase B (A9KNW1; by sequence model)
- Lacticaseibacillus casei (strain BL23) (Lactobacillus casei): truB, tRNA pseudouridine synthase B (B3WER2; by sequence model)
- Lacticaseibacillus paracasei (strain ATCC 334 / BCRC 17002 / CCUG 31169 / CIP 107868 / KCTC 3260 / NRRL B-441) (Lactobacillus paracasei): truB, tRNA pseudouridine synthase B (Q038M8; by sequence model)
- Lactiplantibacillus plantarum (strain ATCC BAA-793 / NCIMB 8826 / WCFS1) (Lactobacillus plantarum): truB, tRNA pseudouridine synthase B (Q88VL5; by sequence model)
- Lactobacillus acidophilus (strain ATCC 700396 / NCK56 / N2 / NCFM): truB, tRNA pseudouridine synthase B (Q5FJN8; by sequence model)
- Lactobacillus delbrueckii subsp. bulgaricus (strain ATCC 11842 / DSM 20081 / BCRC 10696 / JCM 1002 / NBRC 13953 / NCIMB 11778 / NCTC 12712 / WDCM 00102 / Lb 14): truB, tRNA pseudouridine synthase B (Q1G9Q1; by sequence model)
- Lactobacillus delbrueckii subsp. bulgaricus (strain ATCC BAA-365 / Lb-18): truB, tRNA pseudouridine synthase B (Q049V7; by sequence model)
- Lactobacillus gasseri (strain ATCC 33323 / DSM 20243 / BCRC 14619 / CIP 102991 / JCM 1131 / KCTC 3163 / NCIMB 11718 / NCTC 13722 / AM63): truB, tRNA pseudouridine synthase B (Q044B5; by sequence model)
- Lactobacillus johnsonii (strain CNCM I-12250 / La1 / NCC 533): truB, tRNA pseudouridine synthase B (Q74IT0; by sequence model)
- Lactococcus lactis subsp. cremoris (strain MG1363): truB, tRNA pseudouridine synthase B (A2RL47; by sequence model)
- Lactococcus lactis subsp. cremoris (strain SK11): truB, tRNA pseudouridine synthase B (Q02Z55; by sequence model)
- Lactococcus lactis subsp. lactis (strain IL1403) (Streptococcus lactis): truB, tRNA pseudouridine synthase B (Q9CGH0; by sequence model)
- Latilactobacillus sakei subsp. sakei (strain 23K) (Lactobacillus sakei subsp. sakei): truB, tRNA pseudouridine synthase B (Q38W87; by sequence model)
- Legionella pneumophila (strain Corby): truB, tRNA pseudouridine synthase B (A5IHU5; by sequence model)
- Legionella pneumophila (strain Lens): truB, tRNA pseudouridine synthase B (Q5WT38; by sequence model)
- Legionella pneumophila (strain Paris): truB, tRNA pseudouridine synthase B (Q5X1C5; by sequence model)
- Legionella pneumophila subsp. pneumophila (strain Philadelphia 1 / ATCC 33152 / DSM 7513): truB, tRNA pseudouridine synthase B (Q5ZRV6; by sequence model)
- Leifsonia xyli subsp. xyli (strain CTCB07): truB, tRNA pseudouridine synthase B (Q6AG41; by sequence model)
- Leptospira interrogans serogroup Icterohaemorrhagiae serovar Lai (strain 56601): truB, tRNA pseudouridine synthase B (Q8CXU1; by sequence model)
- Leptospira interrogans serogroup Icterohaemorrhagiae serovar copenhageni (strain Fiocruz L1-130): truB, tRNA pseudouridine synthase B (Q72NX5; by sequence model)
- Levilactobacillus brevis (strain ATCC 367 / BCRC 12310 / CIP 105137 / JCM 1170 / LMG 11437 / NCIMB 947 / NCTC 947) (Lactobacillus brevis): truB, tRNA pseudouridine synthase B (Q03QT7; by sequence model)
- Ligilactobacillus salivarius (strain UCC118) (Lactobacillus salivarius): truB, tRNA pseudouridine synthase B (Q1WUF2; by sequence model)
- Limosilactobacillus reuteri (strain DSM 20016) (Lactobacillus reuteri): truB, tRNA pseudouridine synthase B (A5VJE2; by sequence model)
- Listeria innocua serovar 6a (strain ATCC BAA-680 / CLIP 11262): truB, tRNA pseudouridine synthase B (Q92C26; by sequence model)
- Listeria monocytogenes serotype 4b (strain F2365): truB, tRNA pseudouridine synthase B (Q71ZZ4; by sequence model)
- Listeria monocytogenes serovar 1/2a (strain ATCC BAA-679 / EGD-e): truB, tRNA pseudouridine synthase B (Q8Y7F3; by sequence model)
- Listeria welshimeri serovar 6b (strain ATCC 35897 / DSM 20650 / CCUG 15529 / CIP 8149 / NCTC 11857 / SLCC 5334 / V8): truB, tRNA pseudouridine synthase B (A0AIC9; by sequence model)
- Malacoplasma penetrans (strain HF-2) (Mycoplasma penetrans): truB, tRNA pseudouridine synthase B (Q8CXQ2; by sequence model)
- Mannheimia succiniciproducens (strain KCTC 0769BP / MBEL55E): truB, tRNA pseudouridine synthase B (Q65SL2; by sequence model)
- Maricaulis maris (strain MCS10) (Caulobacter maris): truB, tRNA pseudouridine synthase B (Q0AK64; by sequence model)
- Marinobacter nauticus (strain ATCC 700491 / DSM 11845 / VT8) (Marinobacter aquaeolei): truB, tRNA pseudouridine synthase B (A1U5Z8; by sequence model)
- Marinomonas sp. (strain MWYL1): truB, tRNA pseudouridine synthase B (A6VU31; by sequence model)
- Mesomycoplasma hyopneumoniae (strain 232) (Mycoplasma hyopneumoniae): truB, tRNA pseudouridine synthase B (Q601U7; by sequence model)
- Mesoplasma florum (strain ATCC 33453 / NBRC 100688 / NCTC 11704 / L1) (Acholeplasma florum): truB, tRNA pseudouridine synthase B (Q6F1I4; by sequence model)
- Mesorhizobium japonicum (strain LMG 29417 / CECT 9101 / MAFF 303099) (Mesorhizobium loti (strain MAFF 303099)): truB, tRNA pseudouridine synthase B (Q98BI6; by sequence model)
- Methanococcus aeolicus (strain ATCC BAA-1280 / DSM 17508 / OCM 812 / Nankai-3): truB, Probable tRNA pseudouridine synthase B (A6UWC6; by sequence model)
- Methanococcus maripaludis (strain C5 / ATCC BAA-1333): truB, Probable tRNA pseudouridine synthase B (A4G0N3; by sequence model)
- Methanococcus maripaludis (strain C6 / ATCC BAA-1332): truB, Probable tRNA pseudouridine synthase B (A9A8X7; by sequence model)
- Methanococcus maripaludis (strain C7 / ATCC BAA-1331): truB, Probable tRNA pseudouridine synthase B (A6VHV2; by sequence model)
- Methanococcus maripaludis (strain DSM 14266 / JCM 13030 / NBRC 101832 / S2 / LL): truB, Probable tRNA pseudouridine synthase B (Q6LWM3; by sequence model)
- Methanococcus voltae (strain ATCC BAA-1334 / A3): pus10, tRNA pseudouridine synthase Pus10 (D7DQH5; by sequence model)
- Methanopyrus kandleri (strain AV19 / DSM 6324 / JCM 9639 / NBRC 100938): pus10, tRNA pseudouridine synthase Pus10 (Q8TUV7; by sequence model); truB, Probable tRNA pseudouridine synthase B (Q8TZ08; by sequence model)
- Methanosarcina acetivorans (strain ATCC 35395 / DSM 2834 / JCM 12185 / C2A): truB, Probable tRNA pseudouridine synthase B (Q8TRR5; by sequence model)
- Methanosarcina barkeri (strain Fusaro / DSM 804): truB, Probable tRNA pseudouridine synthase B (Q46GC3; by sequence model)
- Methanosarcina mazei (strain ATCC BAA-159 / DSM 3647 / Goe1 / Go1 / JCM 11833 / OCM 88) (Methanosarcina frisia): truB, Probable tRNA pseudouridine synthase B (Q8PV20; by sequence model)
- Methanosphaera stadtmanae (strain ATCC 43021 / DSM 3091 / JCM 11832 / MCB-3): pus10, tRNA pseudouridine synthase Pus10 (Q2NE45; by sequence model)
- Methanothermobacter marburgensis (strain ATCC BAA-927 / DSM 2133 / JCM 14651 / NBRC 100331 / OCM 82 / Marburg) (Methanobacterium thermoautotrophicum): pus10, tRNA pseudouridine synthase Pus10 (D9PYH9; by sequence model)
